Possible Homo sapiens genes, matched automatically to the figure's text: SMAD3, SMAD2, TNF, ICAM1, MTOR, FOXO1, MVP

Caption: Simplified diagram of the main signaling pathways characteristic of follistatin-like proteins (arrows imply activation of the pathway) [,,,,,,,,,,,,,,,].
Paper: Follistatin-Like Proteins: Structure, Functions and Biomedical Importance. Olga K. Parfenova, et al. Biomedicines. 2021 Aug;9(8):999. PMC8391210, F3
Pathway figure: Follistatin-Like Proteins: Structure, Functions and Biomedical Importance
